Left side:
- 1-octadecanoyl-sn-glycero-3-phosphate [1-stearoyl-sn-glycero-3-phosphate(2−)]: CHEBI:74565; formula C21H41O7P, charge -2; SMILES CCCCCCCCCCCCCCCCCC(=O)OC[C@@H](O)COP(=O)([O-])[O-]
- (9Z)-octadecenoyl-CoA [oleoyl-CoA(4−)]: CHEBI:57387; formula C39H64N7O17P3S, charge -4; SMILES CCCCCCCC/C=C\CCCCCCCC(=O)SCCNC(=O)CCNC(=O)[C@H](O)C(C)(C)COP(=O)([O-])OP(=O)([O-])OC[C@H]1O[C@@H](n2cnc3c(N)ncnc32)[C@H](O)[C@@H]1OP(=O)([O-])[O-]
Right side:
- 1-octadecanoyl-2-(9Z-octadecenoyl)-sn-glycero-3-phosphate [1-stearoyl-2-oleoyl-sn-glycero-3-phosphate(2−)]: CHEBI:74560; formula C39H73O8P, charge -2; SMILES CCCCCCCC/C=C\CCCCCCCC(=O)O[C@H](COC(=O)CCCCCCCCCCCCCCCCC)COP(=O)([O-])[O-]
- CoA [coenzyme A(4−)]: CHEBI:57287; formula C21H32N7O16P3S, charge -4; SMILES CC(C)(COP(=O)([O-])OP(=O)([O-])OC[C@H]1O[C@@H](n2cnc3c(N)ncnc32)[C@H](O)[C@@H]1OP(=O)([O-])[O-])[C@@H](O)C(=O)NCCC(=O)NCCS
Reaction SMILES (left to right): CCCCCCCCCCCCCCCCCC(=O)OC[C@@H](O)COP(=O)([O-])[O-].CCCCCCCC/C=C\CCCCCCCC(=O)SCCNC(=O)CCNC(=O)[C@H](O)C(C)(C)COP(=O)([O-])OP(=O)([O-])OC[C@H]1O[C@@H](N2C=NC3=C2N=CN=C3N)[C@H](O)[C@@H]1OP(=O)([O-])[O-]>>CCCCCCCC/C=C\CCCCCCCC(=O)O[C@H](COC(=O)CCCCCCCCCCCCCCCCC)COP(=O)([O-])[O-].CC(C)(COP(=O)([O-])OP(=O)([O-])OC[C@H]1O[C@@H](N2C=NC3=C2N=CN=C3N)[C@H](O)[C@@H]1OP(=O)([O-])[O-])[C@@H](O)C(=O)NCCC(=O)NCCS
Status: approved, chemically balanced.

Enzymes curated in Swiss-Prot (15 proteins, 7 organisms):
- Homo sapiens (Human): LPCAT2, Lysophosphatidylcholine acyltransferase 2 (Q7L5N7; physiological direction left-to-right; experimental; PMID:20363836); ABHD5, 1-acylglycerol-3-phosphate O-acyltransferase ABHD5 (Q8WTS1; physiological direction left-to-right; by similarity); AGPAT3, 1-acyl-sn-glycerol-3-phosphate acyltransferase gamma (Q9NRZ7; physiological direction left-to-right; experimental; PMID:21173190); AGPAT5, 1-acyl-sn-glycerol-3-phosphate acyltransferase epsilon (Q9NUQ2; physiological direction left-to-right; experimental; PMID:21173190)
- Mus musculus (Mouse): Lpcat2, Lysophosphatidylcholine acyltransferase 2 (Q8BYI6; physiological direction left-to-right; by similarity); Agpat5, 1-acyl-sn-glycerol-3-phosphate acyltransferase epsilon (Q9D1E8; physiological direction left-to-right; by similarity); Agpat3, 1-acyl-sn-glycerol-3-phosphate acyltransferase gamma (Q9D517; physiological direction left-to-right; by similarity); Abhd5, 1-acylglycerol-3-phosphate O-acyltransferase ABHD5 (Q9DBL9; physiological direction left-to-right; experimental; PMID:19801371)
- Saccharomyces cerevisiae (strain ATCC 204508 / S288c) (Baker's yeast): SLC1, 1-acyl-sn-glycerol-3-phosphate acyltransferase (P33333; physiological direction left-to-right; experimental; PMID:17675291)
- Danio rerio (Zebrafish) (Brachydanio rerio): lpcat2, Lysophosphatidylcholine acyltransferase 2 (Q502J0; physiological direction left-to-right; by similarity)
- Pongo abelii (Sumatran orangutan) (Pongo pygmaeus abelii): AGPAT3, 1-acyl-sn-glycerol-3-phosphate acyltransferase gamma (Q5RA57; physiological direction left-to-right; by similarity); ABHD5, 1-acylglycerol-3-phosphate O-acyltransferase ABHD5 (Q5RBI4; physiological direction left-to-right; by similarity)
- Rattus norvegicus (Rat): Lpcat2, Lysophosphatidylcholine acyltransferase 2 (P0C1Q3; physiological direction left-to-right; by similarity); Abhd5, 1-acylglycerol-3-phosphate O-acyltransferase ABHD5 (Q6QA69; physiological direction left-to-right; by similarity)
- Sus scrofa (Pig): ABHD5, 1-acylglycerol-3-phosphate O-acyltransferase ABHD5 (Q5EE05; physiological direction left-to-right; by similarity)

Literature: PMID:21173190, PMID:26417903, PMID:20363836, PMID:24333445, PMID:17675291, PMID:19801371

These participants make up RHEA:37163: 1-octadecanoyl-sn-glycero-3-phosphate + (9Z)-octadecenoyl-CoA = 1-octadecanoyl-2-(9Z-octadecenoyl)-sn-glycero-3-phosphate + CoA
Gene Ontology function: GO:0003841 1-acylglycerol-3-phosphate O-acyltransferase activity
Specific form of: a 1-acyl-sn-glycero-3-phosphate + an acyl-CoA = a 1,2-diacyl-sn-glycero-3-phosphate + CoA (RHEA:19709)
